Postprandial hyperglycemia decreases cellular antioxidant capacity
Non-Fasting Glucose Measures and Their Clinical Significance in Diabetes Diagnosis and Cardiovascular and Cancer Risk Prediction: A Narrative Review. Yutang Wang, et al. Int J Mol Sci. 2026 Jun;27(11). PMC13256425, F8

Postprandial hyperglycemia decreases cellular antioxidant capacity. Postprandial hyperglycemia inhibits the pentose phosphate pathway and consequently decreases NADPH production. In addition, it increases the polyol pathway and thus increases NADPH consumption. Therefore, postprandial hyperglycemia leads to NADPH deficiency, consequently decreasing cellular levels of GSH and cellular antioxidant capacity. Blue text represents enzymes for each reaction. ↑, increase; ↓, decrease; GSH, reduced glutathione; GSSG, glutathione disulfide; NADP+, oxidized nicotinamide adenine dinucleotide phosphate; NADPH, reduced nicotinamide adenine dinucleotide phosphate; O2●−, superoxide; P, phosphate; PPP, pentose phosphate pathway
